adenosine nucleotides degradation (PW002091)

Organism: Escherichia coli K-12 MG1655
Source: ECMDB

Proteins:
Adenosine deaminase (add, b1623, P22333); Alkaline phosphatase (phoA, b0383, P00634); Class B acid phosphatase (aphA, b4055, P0AE22); Protein ushA (ushA, b0480, P07024); Purine nucleoside phosphorylase deoD-type (deoD, b4384, P0ABP8); Xanthine dehydrogenase FAD-binding subunit (xdhB, b2867, Q46800); Xanthine dehydrogenase iron-sulfur-binding subunit (xdhC, b2868, Q46801); Xanthine dehydrogenase molybdenum-binding subunit (xdhA, b2866, Q46799)

Metabolites:
Adenosine; Adenosine monophosphate; Ammonium; Hydrogen ion; Hypoxanthine; Inosine; NAD; NADH; Phosphate; Ribose-1-phosphate; Uric acid; Water; Xanthine

Reactions of these enzymes among the pathway's metabolites:
1. Adenosine monophosphate + Water => Phosphate + Adenosine; enzyme: Alkaline phosphatase (phoA), Class B acid phosphatase (aphA), Protein ushA (ushA)
2. Adenosine + Water + Hydrogen Ion => Ammonium + Inosine; enzyme: Adenosine deaminase (add)
3. Hypoxanthine + Water + NAD => Hydrogen Ion + NADH + Xanthine; enzyme: Xanthine dehydrogenase FAD-binding subunit (xdhB), Xanthine dehydrogenase iron-sulfur-binding subunit (xdhC), Xanthine dehydrogenase molybdenum-binding subunit (xdhA)
4. Xanthine + Water + NAD => NADH + Hydrogen Ion + Uric acid; enzyme: Xanthine dehydrogenase FAD-binding subunit (xdhB), Xanthine dehydrogenase iron-sulfur-binding subunit (xdhC), Xanthine dehydrogenase molybdenum-binding subunit (xdhA)